(-)-glycinol biosynthesis

Organisms with evidence: Glycine max, Cicer arietinum, Glycyrrhiza glabra, Medicago sativa, Phaseolus vulgaris
Source: PlantCyc 17.0

Identifier: PWY-2761
Pathway class: Isoflavonoid Phytoalexin Biosynthesis; Isoflavonoid Biosynthesis
Part of: superpathway of pterocarpan biosynthesis (via daidzein)
Linked pathways: (6aR,11aR)-3,9-dihydroxypterocarpan -> phaseollin biosynthesis; daidzein -> formononetin biosynthesis
Expected taxonomic range: Fabaceae
References: PMID 10888516, 6540173, 12590114, 2505672

Summary:
Glyceollins are the main phytoalexins found in soybean (Glycine max). Consistent with most of the isoflavonoid derived phytoalexins, glyceollins are induced in response to plant pathogens [PMID 10888516] [PMID 6540173] and related stress [PMID 12590114]. The initial enzymatic steps of the glyceollin biosynthesis parallel the biosynthesis of medicarpin and maackiain. In contrast to those simple pterocarpans the complex prenylated pterocarpans (phaseollin, glyceollin) also derive from the 5-deoxyisoflavone daidzein but do not involve a methoxylation step during their biosynthesis. Glycinol, the final compound in this part of the glyceollin pathway, is stereospecifically hydroxylated at the 6a position resulting in the (-) or (6aS,11aS)-3,6a,9-configuration of this compound [PMID 6540173]. The remaining enzymatic reactions maintain the given configuration as demonstrated for other pathways that involve a pterocarpan-6a-hydroxylase in their biosynthesis (e.g. pisatin) [PMID 2505672].

Steps:
1. daidzein + a reduced [NADPH-hemoprotein reductase] + dioxygen => 2'-hydroxydaidzein + an oxidized [NADPH-hemoprotein reductase] + H2O (EC 1.14.14.90; RXN-4501)
   enzyme: daidzein,NADPH:oxygen oxidoreductase (2-hydroxylating) [Glycine max], gene not recorded (protein isoflavone-2'-hydroxylase)
   enzyme: isoflavone 2'-hydroxylase [Glycyrrhiza glabra], encoded by CYP81E1
2. 2'-hydroxydaidzein + NADPH + H+ => (3R)-2'-hydroxydihydrodaidzein + NADP+ (EC 1.3.1.51; RXN-4502)
   enzyme: 2-hydroxydaidzein reductase [Glycine max], gene not recorded
3. (3R)-2'-hydroxydihydrodaidzein + NADPH + H+ => (3R,4R)-7,2',4'-trihydroxyisoflavanol + NADP+ (EC 1.1.1.348; RXN-4504)
   enzyme: pterocarpan synthase [Glycine max], gene not recorded; inhibited by NADP+ (competitive)
4. (3R,4R)-7,2',4'-trihydroxyisoflavanol => (6aR,11aR)-3,9-dihydroxypterocarpan + H2O (EC 4.2.1.139; RXN-13699)
   no enzyme is linked to this step in the database
5. (6aR,11aR)-3,9-dihydroxypterocarpan + a reduced [NADPH-hemoprotein reductase] + dioxygen => (-)-glycinol + an oxidized [NADPH-hemoprotein reductase] + H2O (EC 1.14.14.93; RXN-4505)
   enzyme: 3,9-dihydroxypterocarpan 6a-monooxygenase [Glycine max], encoded by CYP93A1

Genes (2): CYP81E1, CYP93A1
